Organism: Homo sapiens
Source: Zhong2015, functional category of intercellular communication

Members (287):
- ADGRB1, ADGRE1, ADGRE2, ADGRF5, ADGRG1, ADGRL1, AFDN, ALCAM, AMIGO1, AMIGO2, AMIGO3, ASTN1, ASTN2, BCAM, BOC, CADM1, CADM2, CADM3, CADM4, CD151, CD2, CD200, CD226, CD24, CD33, CD47, CD48, CD58, CD6, CD72, CD84, CD8A, CD9, CD93, CD96, CDH1, CDH10, CDH11, CDH12, CDH13, CDH15, CDH16, CDH17, CDH18, CDH19, CDH2, CDH20, CDH22, CDH23, CDH24
- CDH26, CDH3, CDH4, CDH5, CDH6, CDH7, CDH8, CDH9, CDHR1, CDHR2, CDHR3, CDHR4, CDHR5, CDON, CEACAM1, CELSR1, CELSR2, CELSR3, CHL1, CLSTN1, CLSTN2, CLSTN3, CNTN1, CNTN2, CNTN3, CNTN4, CNTN5, CNTN6, CNTNAP1, CNTNAP2, CNTNAP3, CNTNAP3B, CNTNAP4, CNTNAP5, CTNNA2, CTNND1, DAB1, DCC, DCHS1, DCHS2, DDR1, DSCAM, DSCAML1, EDIL3, EFNA1, EFNA5, EFNB1, EFNB2, ELFN1, EPCAM
- EPHA1, EPHA10, EPHA2, EPHA3, EPHA4, EPHA5, EPHA6, EPHA7, EPHA8, EPHB1, EPHB2, EPHB3, EPHB4, EPHB6, FAT1, FAT2, FAT3, FAT4, FLRT1, FLRT2, FLRT3, GAS6, HEPACAM, ICAM1, ICAM2, ICAM3, ICAM4, ICAM5, ICOS, IGSF11, IGSF5, IGSF9, IGSF9B, IL1RAP, IL1RAPL1, JAML, KIR2DL1, KIR2DL3, KIR2DL4, KIR2DL5A, KIR2DS1, KIR2DS2, KIR2DS4, KIR3DL1, KIRREL2, L1CAM, LRFN1, LRFN2, LRFN3, LRFN4
- LRFN5, LRRN1, LRRN2, LRRN3, LRRN4, LRRN4CL, LSAMP, MADCAM1, MAG, MCAM, MEGF10, MEGF11, MPL, NCAM1, NCAM2, NEO1, NFASC, NINJ1, NINJ2, NLGN1, NLGN2, NLGN3, NLGN4X, NLGN4Y, NOTCH1, NPHS1, NPTN, NRCAM, NRP1, NRP2, NRXN1, NRXN2, NRXN3, NTM, OMG, OPCML, PCDH1, PCDH10, PCDH11X, PCDH11Y, PCDH12, PCDH15, PCDH17, PCDH18, PCDH19, PCDH20, PCDH7, PCDH8, PCDH9, PCDHA1
- PCDHA10, PCDHA11, PCDHA12, PCDHA13, PCDHA2, PCDHA3, PCDHA4, PCDHA5, PCDHA6, PCDHA7, PCDHA8, PCDHA9, PCDHAC1, PCDHAC2, PCDHB1, PCDHB10, PCDHB11, PCDHB12, PCDHB13, PCDHB14, PCDHB15, PCDHB16, PCDHB18P, PCDHB2, PCDHB3, PCDHB4, PCDHB5, PCDHB6, PCDHB7, PCDHB8, PCDHB9, PCDHGA1, PCDHGA10, PCDHGA11, PCDHGA12, PCDHGA2, PCDHGA3, PCDHGA4, PCDHGA5, PCDHGA6, PCDHGA7, PCDHGA8, PCDHGA9, PCDHGB1, PCDHGB2, PCDHGB3, PCDHGB4, PCDHGB5, PCDHGB6, PCDHGB7
- PCDHGC3, PCDHGC4, PCDHGC5, PECAM1, PODXL2, POSTN, PRPH2, PRTG, PTPRB, PTPRC, PTPRD, PTPRF, PTPRG, PTPRH, PTPRJ, PTPRK, PTPRM, PTPRO, PTPRQ, PTPRS, PTPRT, PTPRU, PTPRZ1, SDC1, SDC2, SDC3, SDC4, SDK1, SDK2, SELE, SELL, SELP, SELPLG, SPAM1, SSPN, TRO, VCAM1

Category: cell adhesion